VIM-2 antigen
KEGG glycan G00579
Also called: (Gal)2 (GlcNAc)2 (LFuc)1 (Neu5Ac)1

Properties
- Mass: 1186.1
- Composition: (Gal)2 (GlcNAc)2 (LFuc)1 (Neu5Ac)1

Classification
- Glycan epitopes [br08111.html]

Cross-references
- CCSD
- :
- 23162
- 24463
- 28460
- 29468
- 30261
- 32818
- 42389
- 43203
- 43874
- 46393
- 48561
- 49053
- 49350
- 49600
- 50788
- GlyTouCan:
- G03770HX
- JCGGDB:
- JCGG-STR008158
